BioModels BIOMD0000000922: Turner2015-Human/Mosquito ELP Model

Organism: Lutzia
Publication: doi:10.1109/SECON.2015.7132968
Annotated as: NCIT:C17214, NCIT:C70833, NCIT:C34797, EFO:0001068

the growth of the mosquito population is directly related to the spread of malaria, the Four Stage Life Cycle is incorporated to model the effects of climate change and interspecies competition within the mosquito life cycle stages of Egg, Larvae, and Pupae.
Publication: A comprehensive model of spread of malaria in humans and mosquitos | Amy Turner, Chanok Jung, Pan Tan, Srinivas Gotika, Vijay Mago | IEEE , 6/ 2015 , DOI: 10.1109/SECON.2015.7132968 | Department of Computer Science, Troy University, AL - 36082, USA. | Mathematical models have the capability to incorporate statistical data so that infectious diseases can be studied in-depth. In this article, we use mathematical modeling to study malaria through a combination of the Susceptible, Exposed, Infectious and Recovered (SEIR) Model for humans; Susceptible, Exposed and Infectious (SEI) Model for mosquitos; and the Four Stage Life Cycle Model of the mosquito. Due to the fact that malaria is spread to humans through the bite of a female mosquito that has been infected by the plasmodium parasite, the impacts of mosquitos are also studied in this paper using the SEI Model. Finally, the growth of the mosquito population is directly related to the spread of malaria, the Four Stage Life Cycle is incorporated to model the effects of climate change and interspecies competition within the mosquito life cycle stages of Egg, Larvae, and Pupae. The combination of these models are used to show the growth and spread of malaria.

Compartments: compartment (size 1)

Species
- Population of Eggs: symbol Population_of_Eggs; initial 10000
- Population of Larvae: symbol Population_of_Larvae; initial 5000
- Population of Pupae: symbol Population_of_Pupae; initial 3000

Reactions
1. reaction for E: (nothing) => Population of Eggs
   rate = compartment * Rate_Law_for_reaction_for_E_1(Ar, Me, Population_of_Eggs, Te, ep)
2. reaction for L: (nothing) => Population of Larvae
   modifier: Population of Eggs
   rate = compartment * Rate_Law_for_reaction_for_L_1(K0, Ml, Population_of_Eggs, Population_of_Larvae, Te, Tl)
3. reaction for P: (nothing) => Population of Pupae
   modifier: Population of Larvae
   rate = compartment * Rate_Law_for_reaction_for_P_1(Mp, Population_of_Larvae, Population_of_Pupae, Tl, Tp)

Functions
- Rate_Law_for_reaction_for_E_1(Ar, Me, Population_of_Eggs, Te, ep) = Ar * ep - Population_of_Eggs * (Te + Me)
- Rate_Law_for_reaction_for_L_1(K0, Ml, Population_of_Eggs, Population_of_Larvae, Te, Tl) = Population_of_Eggs * Te - Population_of_Larvae * (Tl + Ml) - K0 * Population_of_Larvae^2
- Rate_Law_for_reaction_for_P_1(Mp, Population_of_Larvae, Population_of_Pupae, Tl, Tp) = Population_of_Larvae * Tl - Population_of_Pupae * (Tp + Mp)

Parameters
Ar = 20; ep = 30; Te = 0.361; Me = 0.05; K0 = 0.0002; Tl = 0.134; Tp = 0.342; Mp = 0.0025; Ml = 0.0501